Organism: Pseudomonas aeruginosa PAO1
Location: Cytoplasmic
General function: cellular protein metabolic process, translation
Specific function: structural constituent of ribosome

Protein: 50S ribosomal protein L6 (rplF, PA4248)